Reaction: NADH (MNXM10) + 3-(3,4-dihydroxyphenyl)pyruvate (MNXM1887) + H(+) (MNXM1) = (2R)-3-(3,4-dihydroxyphenyl)lactate (MNXM2781) + NAD(+) (MNXM8)
Mass and charge balanced.

The same reaction in each source database:
- KEGG: (R)-3-(3,4-Dihydroxyphenyl)lactate + NAD+ <=> 3-(3,4-Dihydroxyphenyl)pyruvate + NADH + H+
- Rhea: (2R)-3-(3,4-dihydroxyphenyl)lactate + NAD(+) = 3-(3,4-dihydroxyphenyl)pyruvate + NADH + H(+)
- ModelSEED: NAD + 3-(3,4-Dihydroxyphenyl)lactate = NADH + H+ + 3-(3,4-Dihydroxyphenyl)pyruvate

Names: 4-hydroxyphenyllactate:NAD+ oxidoreductase; 4-Hydroxyphenyllactate:NAD+ oxidoreductase; R03373; hydroxyphenylpyruvate reductase
EC numbers: 1.1.1.237 (hydroxyphenylpyruvate reductase)
Source identifiers: KEGG R03373, Rhea 57408, ModelSEED rxn02419
MetaNetX MNXR108128
